Pathway figure: Mechanism by which IGU ameliorates BLM-induced pulmonary inflammation and fibrosis in mice
Paper: Iguratimod improves bleomycin-induced pulmonary inflammation and fibrosis by regulating macrophage polarization through inhibiting the TLR4/NF-κB pathway. Huan Xu, et al. Front Immunol. 2025;16(NA). PMC11966494, F9
Text mining of the figure suggests these Homo sapiens genes: TLR4, NFKB1, TNF, IL1B, IL6, TGFB1, TGFB2, TGFB3, ITK, SLC22A3

Caption: Schematic representation of the mechanism by which IGU ameliorates BLM-induced pulmonary inflammation and fibrosis in mice. IGU ameliorates BLM-induced pulmonary inflammation in mice by blocking the TLR4/NFκB pathway and inhibiting macrophage activation as well as M1 macrophage polarization, thereby reducing PF caused by the polarization of M2 macrophages and EMT in the advanced stage of the disease
